chromobox protein 8
KEGG ortholog K11455
Symbol: CBX8, PC3

[Pathways]
  Polycomb repressive complex (map03083)

[Functional classification]
  KEGG Orthology (KO) > Brite Hierarchies > Protein families: genetic information processing > Chromosome and associated proteins
  Chromosome and associated proteins > Eukaryotic type > Histone modification proteins > Polycomb repressive complex (PRC) and associated proteins > Canonical PRC1 (PRC1.2/1.4)

[Genes in model organisms]
  Homo sapiens (human): CBX8
  Mus musculus (house mouse): Cbx8
  Rattus norvegicus (rat): Cbx8
  Danio rerio (zebrafish): cbx8a, cbx8b

[References]
  Vandamme J et al. Interaction proteomics analysis of polycomb proteins defines distinct PRC1 complexes in mammalian cells. Mol Cell Proteomics 10:M110.002642 (2011) PMID:21282530
